A KEGG ortholog group

## Pathways
- Complement and coagulation cascades (map04610)
- AGE-RAGE signaling pathway in diabetic complications (map04933)

## Functional classification
- KEGG Orthology (KO) > Brite Hierarchies > Protein families: signaling and cellular processes > CD molecules
- KEGG Orthology (KO) > Brite Hierarchies > Protein families: signaling and cellular processes > Glycosylphosphatidylinositol (GPI)-anchored proteins
- CD molecules > Proteins
- Glycosylphosphatidylinositol (GPI)-anchored proteins > Others

This ortholog is coagulation factor III (tissue factor).
KEGG ortholog K03901
Symbol: F3, CD142

## Genes in model organisms
- Homo sapiens (human): F3
- Mus musculus (house mouse): F3
- Rattus norvegicus (rat): F3
- Danio rerio (zebrafish): f3b, f3a

## References
- Scarpati EM et al. Human tissue factor: cDNA sequence and chromosome localization of the gene. Biochemistry 26:5234-8 (1987) PMID:2823875
- Bogdanov VY et al. Alternatively spliced human tissue factor: a circulating, soluble, thrombogenic protein. Nat Med 9:458-62 (2003) doi:10.1038/nm841
